Reaction: diphosphate (MNXM11) + undecaprenyl diphosphate (MNXM1364680) = all-trans-decaprenyl diphosphate (MNXM1371339) + 3 H(+) (MNXM1) + isopentenyl diphosphate (MNXM83)
Mass and charge balanced.

The same reaction in each source database:
- BiGG: Diphosphate + Undecaprenyl diphosphate = Isopentenyl diphosphate + All trans Decaprenyl diphosphate

Names: Undecaprenyl-diphosphate synthase

Source identifiers: BiGG UDPDPS
MetaNetX MNXR195375
